Target: GPR12
Class: G protein-coupled receptor
Family: Class A Orphans with emerging pharmacology
Genes: human GPR12; mouse Gpr12; rat Gpr12

Ligands:
Endogenous: sphingosine 1-phosphate (agonist, full agonist; pEC50 5.5-7.0; human; PMID 12220620)
sphingosylphosphorylcholine (agonist, full agonist; pEC50 7.2-7.5; human; PMID 12574419)
AF64394 (antagonist, inverse agonist; pIC50 4.9; human; PMID 25442311)